Text mining of the figure suggests these Homo sapiens genes: ICAM1, VCAM1, VWF, TF

Caption: . Probable diagrammatic description of the basic mechanism of SARS-CoV-2 infection induced inflammation mediating coagulation pathway- a SARS-CoV-2 infection has been reported to be associated with an increased activation of innate immune system which are known to activate NF-κB, a key transcription factor that activates numerous genes involved in the cellular immune response responsible for ‘cytokine storm’ (TNF-α, IL-6, IL-2 and MCP1) and inflammation. NF-κB signalling cascade in endothelial cells is capable of regulating both pro-inflammatory and coagulatory responses. b NF-κB triggers neutrophils which upon full activation expel their DNA in conjunction with histones and other associated proteins and lead to the formation of NETs via PAD4-mediated histone citrullination responsible for inducing a strong coagulatory response. c the target genes of NF-κB are cell adhesion molecules (CAMs) such as ICAM-1, VCAM-1 and E-selectin which are expressed on the surface of endothelial cells and intervene the adherence as well as transmigration of leukocytes including monocytes, neutrophils, lymphocytes, macrophages and platelets to the vascular wall and this further triggers increasing their thrombogenic potential. d The infiltration of inflammatory cells and leukocyte–platelet conjugates to the endothelium activates VWF, an another important prothrombotic factor on the endothelium which allows the aggregation of platelets leading to the thrombus formation, e NF-κB is known to activate the transcription of various targeting genes significant to thrombosis including TF and FXII which ultimately converge at common pathway of the thrombus synthesis. f cytokine storm induced by NF-κB is also known to modulate both TF dependent and contact activation pathway. g cytokine storm also activates VWF, a prothrombotic factor for platelets aggregation responsible for the thrombus formation. The dashed arrow ( ) entitles respective pathway comprises of multiple steps and soild arrow ( ) shows general alterations in respective pathway. Green arrow ( ) shows activation whereas red blunt arrow ( ) denotes inhibition Abbreviations—SARS-CoV-2: severe acute respiratory syndrome coronavirus 2, NF-κB: nuclear factor- kappa B, TNF-α: tumor necrosis factor- α, IL-6: interleukin-6, IL-2: interleukin-2, MCP1: monocyte chemoattractant protein-1, NETs: neutrophil extracellular traps, PAD4: peptidylarginine deiminase 4, CAMs: cell adhesion molecules, ICAM-1: intercellular adhesion molecule-1, VCAM-1: vascular cell adhesion molecule-1, VWF: von willebrand factor
Paper: An Integrated Approach of the Potential Underlying Molecular Mechanistic Paradigms of SARS-CoV-2-Mediated Coagulopathy. Anmol Goyal, et al. Indian J Clin Biochem. 2021 Apr 15 :1-17. PMC8047580, Fig. 2
Pathway figure: An Integrated Approach of the Potential Underlying Molecular Mechanistic Paradigms of SARS-CoV-2-Mediated Coagulopathy
